Cognitive, sensed as hypoxic/low oxygen environment
Key event 2075, AOP-Wiki

Level of organisation: Organ
Upstream events: increase oxidation of the di-copper moiety of the hemocyanin active site
Downstream events: Increase, pulmonate breathing

Part of:
- Energy deposition from internalized Ra-226 decay lower oxygen binding capacity of hemocyanin (AOP 473, as key event)